Pathway figure: Functions of T cell subsets in the acute and chronic phases after ischaemic stroke
Paper: The immune response of T cells and therapeutic targets related to regulating the levels of T helper cells after ischaemic stroke. Tian-Yu Lei, et al. J Neuroinflammation. 2021;18:25. PMC7814595, F2
Possible Homo sapiens genes, matched automatically to the figure's text: AHR, AREG, IL10
Possible Mus musculus genes, matched automatically to the figure's text: Ahr, Areg, Il10

Caption: Functions of T cell subsets in the acute and chronic phases after ischaemic stroke. In the acute phase, necrotic cells release DAMPs to activate brain-resident microglia, and then activated microglia secrete cytokines, such as IL-23, to recruit γδ T cells via an antigen-independent pathway. IL-17 released by γδ T cells, other inflammatory cytokines and antigens from the injured brain induce antigen-dependent immune responses by Th1, Th2, Th17 and Th40 cells. Th2 cells exert a protective role by promoting microglial M2 polarization. Other cells interact with M1 microglia to play detrimental roles in the injured brain or secrete proinflammatory cytokines. In the chronic phase, Treg cells may exist until 1 month after stroke onset and perform roles in recovery via several pathways, including scar formation, neuronal repair and revascularization
